# RNF6
Type: protein
Organism: Homo sapiens
Identifier: Q9Y252
Protein name: E3 ubiquitin-protein ligase RNF6

Curated causal relations that act on it:
Ub:E2 (complex: E2 conjugating enzyme, Ubiquitin) up-regulates the activity of RNF6 by ubiquitination.
  Evidence (PMID 34199813; Homo sapiens): The ubiquitination process is mediated sequentially by three classes of enzymes consisting of a Ub-activating enzyme E1, a Ub-conjugating enzyme E2, and a Ub ligase E3. Ub is first activated by E1 in an adenosine 5′-triphosphate (ATP)-dependent manner t